Reaction: S-Adenosyl-L-methionine + tRNA(Arg)(GCG)-cytosine <-> S-Adenosyl-L-homocysteine + tRNA(Arg)(GCG)-5-methylcytosine (SABIO-RK)

Pyrococcus horikoshii: Methyltransferases (EC 2.1.1), PH1991 (O57712). Source: Archaeal NSUN6 catalyzes m5C72 modification on a wide-range of specific tRNAs (PMID 30541086).
  tRNA(Arg)(GCG)-cytosine + S-Adenosyl-L-methionine => tRNA(Arg)(GCG)-5-methylcytosine + S-Adenosyl-L-homocysteine